Reaction: NADH + menaquinone-9 + H(+) = menaquinol-9 + NAD(+)
Mass and charge balanced.
Compounds:
- NADH (MNXM10; chebi:57945), C21H27N7O14P2, charge -2, SMILES NC(=O)C1=CN([C@@H]2O[C@H](COP(=O)([O-])OP(=O)([O-])OC[C@H]3O[C@@H](N4C=NC5=C4N=CN=C5N)[C@H](O)[C@@H]3O)[C@@H](O)[C@H]2O)C=CC1
- menaquinone-9 (MNXM1368730; chebi:44147), C56H80O2, charge 0, SMILES CC(C)=CCC/C(C)=C/CC/C(C)=C/CC/C(C)=C/CC/C(C)=C/CC/C(C)=C/CC/C(C)=C/CC/C(C)=C/CC/C(C)=C/CC1=C(C)C(=O)C2=C(C=CC=C2)C1=O
- H(+) (MNXM1; mnx:PROTON), H, charge 1, SMILES [H+]
- menaquinol-9 (MNXM12234; chebi:84541), C56H82O2, charge 0, SMILES CC(C)=CCC/C(C)=C/CC/C(C)=C/CC/C(C)=C/CC/C(C)=C/CC/C(C)=C/CC/C(C)=C/CC/C(C)=C/CC/C(C)=C/CC1=C(C)C(O)=C2C=CC=CC2=C1O
- NAD(+) (MNXM8; chebi:57540), C21H26N7O14P2, charge -1, SMILES NC(=O)C1=CC=C[N+]([C@@H]2O[C@H](COP(=O)([O-])OP(=O)([O-])OC[C@H]3O[C@@H](N4C=NC5=C4N=CN=C5N)[C@H](O)[C@@H]3O)[C@@H](O)[C@H]2O)=C1

The same reaction in each source database:
- MetaCyc: menaquinone-9 + NADH + H+ => menaquinol-9 + NAD+
- ModelSEED: NADH + H+ + MK-9 = NAD + MKH2-9

Names: quinone reductase; DT-diaphorase; NAD(P)H dehydrogenase; NAD(P)H dehydrogenase (quinone); NAD(P)H menadione reductase; NAD(P)H-quinone dehydrogenase; NAD(P)H-quinone oxidoreductase; NAD(P)H2 dehydrogenase (quinone); NAD(P)H: (quinone-acceptor)oxidoreductase; NAD(P)H: menadione oxidoreductase; NAD(P)H:(quinone-acceptor) oxidoreductase; NAD(P)H:quinone oxidoreductase; NADH-menadione reductase; NQO1; NQOR-RXN.c.metaexp.CPD-12126_CPD-9720_NAD_NADH; QR1; dehydrogenase, reduced nicotinamide adenine dinucleotide (phosphate, quinone); diaphorase; flavoprotein NAD(P)H-quinone reductase; menadione oxidoreductase; menadione reductase; naphthoquinone reductase; p-benzoquinone reductase; phylloquinone reductase; reduced NAD(P)H dehydrogenase; reduced nicotinamide-adenine dinucleotide (phosphate) dehydrogenase; viologen accepting pyridine nucleotide oxidoreductase; vitamin K reductase; vitamin-K reductase; NQOR-RXN.d.metaexp.CPD-12126_CPD-9720_NAD_NADH; NADH:ubiquinone reductase (non-electrogenic)
EC numbers: 1.6.5.2 (NAD(P)H dehydrogenase (quinone)); 1.6.5.9 (NADH:ubiquinone reductase (non-electrogenic))
Source identifiers: MetaCyc RXN-21546, ModelSEED rxn36813, ModelSEED rxn36891
MetaNetX MNXR182053
